# ALG2 deficiency
KEGG variant 85365v1, Homo sapiens
Type: Loss of function
Gene: ALG2  ALG2 alpha-1,3/1,6-mannosyltransferase

Variations
- mutations; OmimVar: 607905

Networks
- N-Glycan biosynthesis (nt06015)

Diseases
- Congenital disorders of glycosylation type I (H00118)

References
- Thiel C et al. A new type of congenital disorders of glycosylation (CDG-Ii) provides new insights into the early steps of dolichol-linked oligosaccharide biosynthesis. J Biol Chem 278:22498-505 (2003) doi:10.1074/jbc.M302850200
